Organism: Mus musculus

Components:
- L3mbtl1 (Lethal(3)malignant brain tumor-like protein 1, UniProt A2A5N8)
- Rb1 (Retinoblastoma-associated protein, UniProt P13405)
- Cbx3 (Chromobox protein homolog 3, UniProt P23198)

Evidence: biological system reconstruction evidence based on orthology evidence used in manual assertion (ECO:0005544)

Complex: L3MBTL1 complex
Complex Portal accession: CPX-470
Also called: Cbx3:L3mbt:Rb1; Cbx3:Kiaa0681:Rb1; Cbx3:L3mbtl:Rb1

L3MBTL1 complex functions as a transcriptional repressor, by compacting chromatin in a manner that is strictly dependent on histone methylation marks, specifically H4K20me1/2 and Hb1K26me1/2. It also activates chromatin looping.

Properties: L3mbtl1 subunit contains three tandem MBT repeats (3xMBT) that are critical for transcriptional repression. The 3xMBT repeats interact with mono- and dimethylated lysines in the amino termini of histones H4 and H1b to promote methylation-dependent chromatin compaction.

Gene Ontology: histone reader activity (GO:0140566); negative regulation of transcription, DNA-templated (GO:0045892); nucleus (GO:0005634); transcription regulatory region sequence-specific DNA binding (GO:0000976); heterochromatin assembly (GO:0031507); chromatin lock complex (GO:0061793)